Curated chemical-gene interactions, Comparative Toxicogenomics Database
Organism: Rattus norvegicus

The compound results in decreased phosphorylation of protein:
- Akt1, Foxo1 (PMID 28741371)

The compound results in increased expression of mRNA:
- Mmp2, Mmp9 (PMID 24722316)

The compound results in increased expression of protein:
- Mmp2, Mmp9 (PMID 24722316)

The compound results in decreased expression of mRNA:
- Cldn5 (PMID 32404561)

The compound results in decreased expression of protein:
- Cldn5 (PMID 28741371)

Interactions in context:
- Dexamethasone inhibits the reaction [the compound results in decreased phosphorylation of AKT1 protein] (PMID 28741371)
- NFE2L2 protein affects the reaction [[sodium bisulfide results in increased abundance of the compound] inhibits the reaction [Paraquat results in increased cleavage of CASP1 protein]] (PMID 32064027)
- [sodium bisulfide results in increased abundance of the compound] inhibits the reaction [Paraquat results in increased cleavage of CASP1 protein] (PMID 32064027)
- CBS protein affects the reaction [Formaldehyde results in increased abundance of the compound] (PMID 23359814)
- CBS protein results in increased abundance of the compound (PMID 23359814)
- [Formaldehyde results in decreased expression of CBS protein] which results in decreased abundance of the compound (PMID 23359814)
- 2-(4-morpholinyl)-8-phenyl-4H-1-benzopyran-4-one inhibits the reaction [the compound results in decreased expression of CLDN5 protein] (PMID 28741371)
- Dexamethasone inhibits the reaction [the compound results in decreased expression of CLDN5 protein] (PMID 28741371, 32404561)
- CTH protein results in increased abundance of the compound (PMID 16108046)
- Cysteine analog promotes the reaction [[Lipopolysaccharides results in decreased expression of CTH protein] which results in decreased chemical synthesis of the compound] (PMID 21308383)
- [Lipopolysaccharides results in decreased expression of CTH protein] which results in decreased chemical synthesis of the compound (PMID 21308383)
- Dexamethasone inhibits the reaction [the compound results in decreased phosphorylation of FOXO1 protein] (PMID 28741371)
- [sodium bisulfide results in increased abundance of the compound] inhibits the reaction [Paraquat results in increased expression of GPT protein] (PMID 32064027)
- [sodium sulfide results in increased abundance of the compound] inhibits the reaction [Paraquat results in decreased expression of and results in decreased activity of IDH2 protein] (PMID 32064027)
- [[sodium sulfide results in increased abundance of the compound] which co-treated with Paraquat] results in decreased expression of IDH2 protein (PMID 32064027)
- [sodium bisulfide results in increased abundance of the compound] inhibits the reaction [Paraquat results in increased secretion of IL1B protein] (PMID 32064027)
- [sodium bisulfide results in increased abundance of the compound] inhibits the reaction [Paraquat promotes the reaction [KEAP1 protein binds to NFE2L2 protein]] (PMID 32064027)
- [sodium bisulfide results in increased abundance of the compound] inhibits the reaction [Paraquat results in increased expression of KEAP1 protein] (PMID 32064027)
- Dexamethasone inhibits the reaction [the compound results in increased expression of MMP2 mRNA] (PMID 24722316)
- Dexamethasone inhibits the reaction [the compound results in increased expression of MMP2 protein] (PMID 24722316)
- Mifepristone inhibits the reaction [Dexamethasone inhibits the reaction [the compound results in increased expression of MMP2 mRNA]] (PMID 24722316)
- Mifepristone inhibits the reaction [Dexamethasone inhibits the reaction [the compound results in increased expression of MMP2 protein]] (PMID 24722316)
- Dexamethasone inhibits the reaction [the compound results in increased expression of MMP9 mRNA] (PMID 24722316)
- Dexamethasone inhibits the reaction [the compound results in increased expression of MMP9 protein] (PMID 24722316)
- Mifepristone inhibits the reaction [Dexamethasone inhibits the reaction [the compound results in increased expression of MMP9 mRNA]] (PMID 24722316)
- Mifepristone inhibits the reaction [Dexamethasone inhibits the reaction [the compound results in increased expression of MMP9 protein]] (PMID 24722316)
- NFE2L2 protein affects the reaction [[sodium bisulfide results in increased abundance of the compound] inhibits the reaction [Paraquat results in increased expression of NLRP3 protein]] (PMID 32064027)
- NFE2L2 protein affects the reaction [[sodium sulfide results in increased abundance of the compound] inhibits the reaction [Paraquat results in decreased expression of SIRT3 protein]] (PMID 32064027)
- [sodium bisulfide results in increased abundance of the compound] promotes the reaction [Paraquat affects the localization of NFE2L2 protein] (PMID 32064027)
- [sodium bisulfide results in increased abundance of the compound] promotes the reaction [Paraquat results in increased expression of NFE2L2 protein] (PMID 32064027)
- [sodium bisulfide results in increased abundance of the compound] inhibits the reaction [Paraquat results in increased expression of NLRP3 protein] (PMID 32064027)
- [sodium bisulfide results in increased abundance of the compound] inhibits the reaction [uranyl acetate results in increased expression of NOX4 protein] (PMID 30368988)
- [sodium sulfide results in increased abundance of the compound] inhibits the reaction [Paraquat results in decreased expression of SIRT3 protein] (PMID 32064027)

Effects on cell and tissue processes:
- the compound results in increased apoptotic nuclear changes, in Alveolar Epithelial Cells, Cell Nucleus (PMID 32404561)
- the compound inhibits the reaction [uranyl acetate results in decreased ATP biosynthetic process], in Liver (PMID 26991019)
- the compound results in decreased cell death, in Cerebral Cortex, Neurons, Cells, Cultured (PMID 19852698)
- Dexamethasone inhibits the reaction [the compound results in increased cell migration] (PMID 24722316)
- the compound results in increased cell migration (PMID 24722316)
- [sodium bisulfide results in increased abundance of the compound] inhibits the reaction [Acrylonitrile results in decreased cellular metabolic process], in Astrocytes, Cells, Cultured (PMID 33486070)
- [sodium bisulfide results in increased abundance of the compound] inhibits the reaction [uranyl acetate results in decreased cellular metabolic process], in Hepatocytes, Cells, Cultured (PMID 30368988)
- the compound inhibits the reaction [Paraquat results in increased detection of oxidative stress], in Liver (PMID 32064027)
- the compound results in decreased glucose import in response to insulin stimulus, in Muscle Fibers, Skeletal, Cell Line, Transformed (PMID 35577173)
- [sodium bisulfide results in increased abundance of the compound] inhibits the reaction [[Paraquat affects glutathione metabolic process] which affects the abundance of Glutathione], in Liver (PMID 32064027)
- [Cysteine results in increased hydrogen sulfide biosynthetic process] which results in increased abundance of the compound, in Muscle Fibers, Skeletal, Cell Line, Transformed (PMID 35577173)
- [Glucose deficiency results in increased hydrogen sulfide biosynthetic process] which results in increased abundance of the compound, in Muscle Fibers, Skeletal, Cell Line, Transformed (PMID 35577173)
- [lead acetate results in decreased hydrogen sulfide biosynthetic process] which results in decreased abundance of the compound, in Kidney (PMID 30980911)
- propargylglycine inhibits the reaction [[Cysteine results in increased hydrogen sulfide biosynthetic process] which results in increased abundance of the compound], in Muscle Fibers, Skeletal, Cell Line, Transformed (PMID 35577173)
- propargylglycine inhibits the reaction [[Glucose deficiency results in increased hydrogen sulfide biosynthetic process] which results in increased abundance of the compound], in Muscle Fibers, Skeletal, Cell Line, Transformed (PMID 35577173)
- sodium bisulfide inhibits the reaction [[lead acetate results in decreased hydrogen sulfide biosynthetic process] which results in decreased abundance of the compound], in Kidney (PMID 30980911)
- [sodium bisulfide results in increased hydrogen sulfide biosynthetic process] which results in increased abundance of the compound, in Muscle Fibers, Skeletal, Cell Line, Transformed (PMID 35577173)
- sodium boranocarbonate inhibits the reaction [[lead acetate results in decreased hydrogen sulfide biosynthetic process] which results in decreased abundance of the compound], in Kidney (PMID 30980911)
- [Acrylonitrile affects hydrogen sulfide metabolic process] which results in decreased abundance of the compound, in Cerebral Cortex (PMID 33486070)
- [Acrylonitrile affects hydrogen sulfide metabolic process] which results in decreased abundance of the compound, in Liver (PMID 33486070)
- [Acrylonitrile affects hydrogen sulfide metabolic process] which results in decreased abundance of the compound, in Astrocytes, Cells, Cultured (PMID 33486070)
- [Acrylonitrile affects hydrogen sulfide metabolic process] which results in decreased abundance of the compound, in Liver, Cell Line (PMID 33486070)
- the compound results in increased inflammatory response, in Lung (PMID 28741371)
- [sodium bisulfide results in increased abundance of the compound] inhibits the reaction [Paraquat results in increased leukocyte migration involved in inflammatory response], in Liver (PMID 32064027)
- [sodium bisulfide results in increased abundance of the compound] inhibits the reaction [[Paraquat affects lipid catabolic process] which results in increased abundance of Malondialdehyde], in Liver (PMID 32064027)
- [sodium bisulfide results in increased abundance of the compound] inhibits the reaction [[uranyl acetate results in increased lipid catabolic process] which results in increased abundance of Malondialdehyde], in Hepatocytes, Cells, Cultured (PMID 30368988)
- the compound affects mitochondrion organization, in Pulmonary Alveoli, Epithelial Cells, Mitochondria (PMID 28741371)
- the compound results in increased negative regulation of cell size, in Alveolar Epithelial Cells (PMID 32404561)
- the compound affects nucleus organization, in Pulmonary Alveoli, Epithelial Cells, Cell Nucleus (PMID 28741371)
- the compound results in increased organelle disassembly, in Alveolar Epithelial Cells, Cytoplasmic Structures (PMID 32404561)
- the compound results in increased positive regulation of tight junction disassembly, in Alveolar Epithelial Cells (PMID 32404561)
- [sodium bisulfide results in increased abundance of the compound] promotes the reaction [[Paraquat results in increased protein import into nucleus] which results in increased import of NFE2L2 protein], in Liver, Cell Nucleus (PMID 32064027)
- [sodium sulfide results in increased abundance of the compound] inhibits the reaction [[Paraquat results in decreased protein sulfhydration] which affects the metabolism of KEAP1 protein], in Hepatocytes (PMID 32064027)
- [sodium sulfide results in increased abundance of the compound] inhibits the reaction [[Paraquat results in decreased protein sulfhydration] which affects the metabolism of SIRT3 protein], in Hepatocytes (PMID 32064027)
- [sodium sulfide results in increased abundance of the compound] which results in increased protein sulfhydration, in Hepatocytes (PMID 32064027)
- [[sodium sulfide results in increased abundance of the compound] which results in increased protein sulfhydration] which affects the metabolism of KEAP1 protein, in Hepatocytes (PMID 32064027)
- [[sodium sulfide results in increased abundance of the compound] which results in increased protein sulfhydration] which affects the metabolism of SIRT3 protein, in Hepatocytes (PMID 32064027)
- [sodium bisulfide results in increased abundance of the compound] inhibits the reaction [uranyl acetate results in increased reactive oxygen species biosynthetic process], in Hepatocytes, Cells, Cultured (PMID 30368988)
- [sodium bisulfide results in increased abundance of the compound] inhibits the reaction [[Paraquat affects reactive oxygen species metabolic process] which results in increased abundance of Reactive Oxygen Species], in Liver (PMID 32064027)
- the compound inhibits the reaction [Norepinephrine results in increased vasoconstriction], in Aorta, Thoracic (PMID 30974163)

Compound: Hydrogen Sulfide (MeSH D006862)
